# Prostaglandin E synthase 3 (gene PTGES3, UniProt Q15185, HMDBP10674, locus 12); also called Cytosolic prostaglandin E2 synthase, Hsp90 co-chaperone, Progesterone receptor complex p23, Telomerase-binding protein p23, cPGES

Organism: Homo sapiens
Type: enzyme
EC: 5.3.99.3
Location: Cytoplasm
General function: Involved in prostaglandin-E synthase activity
Specific function: Molecular chaperone that localizes to genomic response elements in a hormone-dependent manner and disrupts receptor-mediated transcriptional activation, by promoting disassembly of transcriptional regulatory complexes.
Domains: CS (PF04969)

## Reactions
(5Z,13E)-(15S)-9-alpha,11-alpha-epidioxy-15-hydroxyprosta-5,13-dienoate = (5Z,13E)-(15S)-11-alpha,15-dihydroxy-9-oxoprosta-5,13-dienoate (experimental data)
Prostaglandin H2 = Prostaglandin E2 (experimental data; R02265)

## Pathways
Arachidonic acid metabolism (map00590); prostaglandin biosynthesis

## Associated metabolites
Progesterone; Prostaglandin H2; Prostaglandin E2

## Gene Ontology
Biological process: chaperone cofactor-dependent protein refolding; signal transduction; telomere maintenance; prostaglandin biosynthetic process
Cellular component: chromosome, telomeric region; telomerase holoenzyme complex; cytosol
Molecular function: unfolded protein binding; prostaglandin-E synthase activity; telomerase activity

## References
PMID 14702039, PMID 15489334, PMID 19608861, PMID 18669648, PMID 19690332, PMID 18691976, PMID 19369195, PMID 17081983, PMID 18187866, PMID 18088087, PMID 16916647, PMID 19413330, PMID 17487921, PMID 17287340, PMID 16094384, PMID 18318008, PMID 19367720, PMID 16807684, PMID 11274138, PMID 8114727, PMID 12077419, PMID 10922363, PMID 10811660